Ferd3l (MGI:MGI:2150010)
Organism: Mus musculus
Type: Gene Ontology causal activity model

Annotated activities:
- Ferd3l acts causally upstream of or within regulation of neurogenesis [mutant phenotype: PMID 20460368]
- Ferd3l acts causally upstream of or within cell development (occurs in neural tube floor plate) [mutant phenotype: PMID 20460368]
- Ferd3l acts causally upstream of or within floor plate development (results in development of neural tube floor plate) [mutant phenotype: PMID 20460368]